Organism: Desulforapulum autotrophicum (strain ATCC 43914 / DSM 3382 / VKM B-1955 / HRM2) (Desulfobacterium autotrophicum)

Sub-pathway: (S)-dihydroorotate from bicarbonate
Step 2 of 3: Aspartate carbamoyltransferase catalytic subunit, gene pyrB (HRM2_27780), UniProt C0QJ55, EC 2.1.3.2
  carbamoyl phosphate + L-aspartate = N-carbamoyl-L-aspartate + phosphate + H(+) [RHEA:20013]
  Function: Catalyzes the condensation of carbamoyl phosphate and aspartate to form carbamoyl aspartate and inorganic phosphate, the committed step in the de novo pyrimidine nucleotide biosynthesis pathway.
  Evidence for the pathway: by sequence model
Step 3 of 3: Dihydroorotase, gene pyrC (HRM2_27770), UniProt C0QJ54, EC 3.5.2.3
  (S)-dihydroorotate + H2O = N-carbamoyl-L-aspartate + H(+) [RHEA:24296]
  Cofactors: Zn(2+)
  Function: Catalyzes the reversible cyclization of carbamoyl aspartate to dihydroorotate.
  Evidence for the pathway: by sequence model

Pathway: UMP biosynthesis via de novo pathway (pyrimidine metabolism) in Desulforapulum autotrophicum (strain ATCC 43914 / DSM 3382 / VKM B-1955 / HRM2) (Desulfobacterium autotrophicum).
